Organism: Pseudomonas aeruginosa PAO1
Location: Unknown
General function: sulfur compound metabolic process, metabolic process, carbon utilization, cellular catabolic process
Specific function: oxidoreductase activity

Gene Ontology:
Function: oxidoreductase activity
Process: sulfur compound metabolic process; metabolic process; carbon utilization; cellular catabolic process

Protein: NADH-dependent FMN reductase MsuE (msuE, PA2357)